Caption: A summary graphic of the proposed mechanism by which ABCA7 dysfunction is associated with an increased risk of developing Alzheimer’s disease. (1) A reduction in expression/activity of ABCA7 is associated with an increase in AD risk, as well as a reduction in blood-plasma concentrations of lactosylceramides. In our putative mechanism, we rationalize this with a reduction in the flux of lipids through ABCA7. (2) ABCA7 has more affinity to export phosphatidylserines (PSs) than phosphatidylcholines (PCs) across the plasma membrane compared with other ABCA lipid transporters (e.g., ABCA1) (). With a reduction in the function of ABCA7, intracellular concentrations of PSs increase relative to PCs. (3) As PSs accumulate intracellularly, so does serine (PS is broken down to CDP-glycerol and serine). Serine and palmitoyl-coenzyme A (CoA) form 3-sphinganine at the start of the ceramide synthesis pathway. (4) In the ceramide pathway, 3-sphinganine is synthesized in the ER, which after some steps is converted into ceramides and, in subsequent steps, glucosylceramides and lactosylceramides in the Golgi apparatus. At this stage, there is a branch point. (A1) Ceramides, glucosylceramides, and lactosylceramides can all form lipid rafts () in the plasma membrane. (A2) Lipid rafts encourage interactions between β-site APP cleaving enzyme 1 (BACE1) and amyloid-β precursor protein (APP) to make amyloid-β, which ultimately forms plaques (). (B) Ceramides are broken down to sphingosine in the ER, a precursor for sphingosine-1-phosphate via SPHK1, both of which are increased in inflammation as well as induce inflammation in a feedforward step. Because of disrupted PS metabolism and a failure in exporting PS to the extracellular space, blood concentrations of lactosylceramide decrease.
Paper: Metabolome-wide association study on ABCA7 indicates a role of ceramide metabolism in Alzheimer’s disease. Abbas Dehghan, et al. Proc Natl Acad Sci U S A. 2022 Oct 25;119(43):e2206083119. PMC9618092, F7
Pathway figure: Metabolome-wide association study on ABCA7 indicates a role of ceramide metabolism in Alzheimer’s disease
